ZNF350: pathway-derived functional interactions
Reactome functional interaction network. Organism: Homo sapiens.

ZNF350 is acted on by [catalysis, same complex, shared input] TRIM28.
ZNF350 is acted on by [expression control] YY1.
ZNF350 is functionally linked, without direction, to [shared input] SUMO1, UBE2I.